AGT: innate immunity interactions
Curated in InnateDB. Organism: Homo sapiens.

- Cleavage reaction involving AGT and ACE2 (cleavage reaction; ACE2 as enzyme, AGT as enzyme target). cleavage assay, PMID 10969042
- REN interacts with AGT (physical association). x-ray crystallography, PMID 20927107
- STAT1 physically interacts with AGT (physical interaction; AGT dna). affinity chromatography technology, liver cancer cell, PMID 11222715
- STAT3 physically interacts with AGT (physical interaction; AGT dna). affinity chromatography technology, liver cancer cell, PMID 11222715